PhhR regulon
Pseudomonas aeruginosa UCBPP-PA14, CollecTF

Regulator gene: A0A0C7D413

Activated targets (3):
- PA14_52990: site CGTCAAGAATATGTGACA at NC_008463.1:4697981-4697998, Consensus search, DNA-array expression analysis, EMSA, PMID 20304990; site CGTAAGGAAAACTTTACG at NC_008463.1:4698054-4698071, Consensus search, DNA-array expression analysis, EMSA, PMID 20304990
- PA14_53070: site TGTAAAGATAATTTTACG at NC_008463.1:4705965-4705982, Consensus search, DNA-array expression analysis, EMSA, PMID 20304990
- PA14_38660: site GGAAAAACAAACTTAACA at NC_008463.1:3448749-3448766, Consensus search, DNA-array expression analysis, EMSA, PMID 20304990
